Type: protein
Organism: Homo sapiens

Curated causal relations that act on it:
Ub:E2 (complex: E2 conjugating enzyme, Ubiquitin) up-regulates the activity of [this protein] by ubiquitination.
  Evidence (PMID 34199813; Homo sapiens): The ubiquitination process is mediated sequentially by three classes of enzymes consisting of a Ub-activating enzyme E1, a Ub-conjugating enzyme E2, and a Ub ligase E3. Ub is first activated by E1 in an adenosine 5′-triphosphate (ATP)-dependent manner t

Regulated entity: RNF145
Identifier: Q96MT1
Protein name: RING finger protein 145